Organism: not recorded
EC: 2.8.3.5

Function
Key enzyme for ketone body catabolism. Transfers the CoA moiety from succinate to acetoacetate. Formation of the enzyme-CoA intermediate proceeds via an unstable anhydride species formed between the carboxylate groups of the enzyme and substrate.

Reactions catalysed
Acetoacetyl-CoA + Succinic acid <=> Acetoacetic acid + Succinyl-CoA

Enzyme or complex: 3-oxoacid CoA-transferase (Succinyl-CoA:3-ketoacid-coenzyme A transferase, oxct1a, UniProt Q6AZB2)